Receptor: Stx1a
Organism: Mus musculus
Protein name: Syntaxin-1A

Ligands in cell-cell communication lists:
Lgi3 (Leucine-rich repeat LGI family member 3): listed by LIANA mouse consensus
Txlna (Alpha-taxilin): listed by LIANA mouse consensus